Organism: Bacillus subtilis 168
Source: SubtiWiki

Activated targets (49):
- lipC (BSU_04110), spore coat phospholipase B
- cotC (BSU_17700), spore coat protein (outer)
- cotG (BSU_36070), spore coat protein
Operon yfnH-yfnG-yfnF-yfnE-yfnD
  - yfnH (BSU_07270), unknown
  - yfnG (BSU_07280), unknown
  - yfnF (BSU_07290), unknown
  - yfnE (BSU_07300), unknown
  - yfnD (BSU_07310), unknown
- sspG (BSU_32640), small acid-soluble spore protein (minor)
- ftsY (BSU_15950), signal recognition particle
- sscA (BSU_09958), small spore protein
- cotX (BSU_11760), spore crust protein (insoluble fraction)
- cotD (BSU_22200), spore coat protein (inner)
- yxeE (BSU_39580), spore coat protein
- yjzB (BSU_11320), spore coat protein
- yeeK (BSU_06850), spore coat protein
Operon cgeC-cgeD-cgeE
  - cgeC (BSU_19770), unknown
  - cgeD (BSU_19760), unknown
  - cgeE (BSU_19750), unknown
Operon cotSA-cotS-ytxO
  - cotSA (BSU_30910), spore coat protein
  - cotS (BSU_30900), spore coat protein
  - ytxO (BSU_30890), outer spore coat protein
- ykzQ (BSU_13789), unknown
- ymaG (BSU_17310), spore coat protein
Operon spsA-spsB-spsC-spsD-spsE-spsF-spsG-spsI-spsJ-spsK-spsL
  - spsA (BSU_37910), nucleotide-sugar-dependent glycosyltransferase
  - spsB (BSU_37900), putative glycosyltransferase
  - spsC (BSU_37890), aminotransferase
  - spsD (BSU_37880), unknown
  - spsE (BSU_37870), legionaminic acid synthase
  - spsF (BSU_37860), CMP-legionaminic acid synthase
  - spsG (BSU_37850), unknown
  - spsI (BSU_37840), glucose-1-phosphate thymidylyltransferase
  - spsJ (BSU_37830), dTDP-glucose-4,6-dehydratase
  - spsK (BSU_37820), dTDP-4-dehydrorhamnose reductase
  - spsL (BSU_37810), dTDP -4-dehydrorhamnose-3,5-epimerase
Operon ylbD-ylbE
  - ylbD (BSU_14970), spore coat protein
  - ylbE (BSU_14980), unknown
Operon cotV-cotW-cotX
  - cotV (BSU_11780), spore crust protein (insoluble fraction)
  - cotW (BSU_11770), spore crust protein (insoluble fraction)
- cotU (BSU_17670), outer spore coat protein
Operon sspG-yurS
  - yurS (BSU_32650), sporulation protein
- yodU (BSU_19810), UDP-NAcGlcA inverting 4,6-dehydratase (N-terminal part)
- cwlH (BSU_25710), N-acetylmuramoyl-L-alanine amidase
- yppG (BSU_22250), spore coat protein
- cotQ (BSU_34520), spore coat protein
Operon cgeA-cgeB
  - cgeA (BSU_19780), spore crust glycoprotein
  - cgeB (BSU_19790), UDP-glucose-dependent glycosyltransferase
Operon cotY-cotZ
  - cotY (BSU_11750), spore crust protein (insoluble fraction)
  - cotZ (BSU_11740), spore crust anchor protein

Repressed targets (29):
- sigK (BSU_25760), RNA polymerase sporulation-specific sigma factor(sigma-K) (5' part of the gene)
- cotE (BSU_17030), spore coat morphogenetic protein
Operon cotH-cotB-ywrJ
  - cotH (BSU_36060), protein kinase
  - cotB (BSU_36050), spore coat protein (outer)
  - ywrJ (BSU_36040), sporulation protein
- tgl (BSU_31270), spore associated transglutaminase
- yisY (BSU_10900), spore coat protein
- cotA (BSU_06300), laccase, bilirubin oxidase
- cotM (BSU_17970), spore coat protein (outer)
- cotT (BSU_12090), spore coat protein (inner)
- sigKC (BSU_26390), RNA polymerase sporulation-specific sigma factor (SigK) (3' part of the interrupted sigK gene)
Operon yhjR-yhjQ
  - yhjR (BSU_10610), spore coat protein
  - yhjQ (BSU_10600), copper storage protein
Operon ytcA-ytcB-ytcC
  - ytcA (BSU_30860), unknown
  - ytcB (BSU_30870), putative UDP-glucose epimerase
  - ytcC (BSU_30880), sporulation protein
- oxdD (BSU_18670), oxalate decarboxylase
Operon ydgB-ydgA-cotP
  - ydgB (BSU_05570), unknown
  - ydgA (BSU_05560), unknown
  - cotP (BSU_05550), inner spore coat protein
- ysnD (BSU_28320), spore coat protein
Operon gerPA-gerPB-gerPC-gerPD-gerPE-gerPF
  - gerPA (BSU_10720), unknown
  - gerPB (BSU_10710), unknown
  - gerPC (BSU_10700), unknown
  - gerPD (BSU_10690), unknown
  - gerPE (BSU_10680), unknown
  - gerPF (BSU_10670), unknown
- gerT (BSU_19490), spore coat protein
- surC (BSU_misc_RNA_79), intergenic region: transcription repression

Regulon: gerE regulon
transcriptional regulator (LuxR-FixJ family)
Regulator gene: transcriptional regulator required for the expression of late spore coat genes
Locus: BSU_28410
